TLR2:TLR6
Signalling relations curated in SPIKE. Organism: Homo sapiens.

Complex with members: TLR6, TLR2
Downstream: TLR2:TLR6 activates (+) TIRAP by glycosylation [Kawai 2006, PMID 16410796]